Organism: Bacillus anthracis (strain A0248)

Sub-pathway: oxaloacetate from (S)-malate (quinone route)
Step 1 of 1: Probable malate:quinone oxidoreductase, gene mqo (BAA_3026), UniProt C3NZS9, EC 1.1.5.4
  (S)-malate + a quinone = a quinol + oxaloacetate [RHEA:46012]
  Cofactors: FAD
  Evidence for the pathway: by sequence model

Sub-pathway: succinate from succinyl-CoA (ligase route)
Step 1 of 1: Succinate--CoA ligase [ADP-forming] subunit beta, gene sucC (BAA_3997), UniProt C3P5N7, EC 6.2.1.5
  succinyl-CoA + ADP + phosphate => succinate + ATP + CoA [RHEA:17661]
  succinyl-CoA + GDP + phosphate => GTP + succinate + CoA [RHEA:22120]
  Cofactors: Mg(2+)
  Evidence for the pathway: by sequence model

Pathway: tricarboxylic acid cycle (carbohydrate metabolism) in Bacillus anthracis (strain A0248).
